EPB41L4A: innate immunity interactions
Curated in InnateDB. Organism: Homo sapiens.

- APP interacts with EPB41L4A (physical association). protein array, PMID 21832049
- Phosphorylation of EPB41L4A by SRPK2 (phosphorylation reaction; SRPK2 as enzyme, EPB41L4A as enzyme target). protein kinase assay, PMID 23602568
- Phosphorylation of EPB41L4A by SRPK1 (phosphorylation reaction; SRPK1 as enzyme, EPB41L4A as enzyme target). protein kinase assay, PMID 23602568